Pathway: L-valine biosynthesis
Organism: Shewanella sp. (strain ANA-3)

Class: Amino-acid biosynthesis

Sub-pathway: L-valine from pyruvate
Step 3 of 4: Dihydroxy-acid dehydratase, gene ilvD (Shewana3_0358), UniProt A0KS32, EC 4.2.1.9
  (2R)-2,3-dihydroxy-3-methylbutanoate => 3-methyl-2-oxobutanoate + H2O [RHEA:24809]
  (2R,3R)-2,3-dihydroxy-3-methylpentanoate => (S)-3-methyl-2-oxopentanoate + H2O [RHEA:27694]
  Cofactors: [2Fe-2S] cluster, Mg(2+)
  Evidence for the pathway: by sequence model
